BCR signaling pathway
PID: the Pathway Interaction Database. Carl F. Schaefer, et al. Nucleic Acids Res. 2009 Jan;37(Database issue):D674-D679. PMC2686461, F1

BCR signaling pathway. The pathway header information includes the date of the latest revision; the data curation or import source; the curator; the reviewers; the stable pathway identifier; links to a pathway-specific molecule list and a pathway-specific references list; and links to pathway graphic and text data exchange format options.

Possible Homo sapiens genes, matched automatically to the figure's text: BCR, CSK, PAG1, LYN, CD22
